# dosPC diguanylate cyclase/c-di-GMP phosphodiesterase complex
Organism: Escherichia coli K-12
Complex Portal accession: CPX-3982
Also called: dgcO-pdeO complex; yddV-yddU complex; yhcK-yddU complex

Oxygen sensor complex that controls the production and removal of cyclic diguanylate (c-di-GMP), a second messenger which is important in the regulation of biofilm production and changes in motility and virulence. The dosCP operon encodes two oxygen sensors that have antagonistic enzyme properties, with dosP being a heme-based c-di-GMP phosphodiesterase and dosC displaying diguanylate cyclase (DGC) activity in response to oxygen availability. dosC contains an N-terminal sensory globin domain that binds heme in an apolar binding pocket and catalyzes the synthesis of c-di-GMP via the condensation of 2 GTP molecules. Binding of O2 to the reduced heme in dosP enhances c-di-GMP phosphodiesterase activity, possibly die to a conformational change which releases catalytic suppression caused by the heme sensor domain. The complex may also be part of a larger ribonucleoprotein assembly which performs oxygen-dependent RNA processing.

Gene Ontology: diguanylate cyclase activity (GO:0052621); GTP binding (GO:0005525); oxygen sensor activity (GO:0019826); oxygen binding (GO:0019825); cyclic-guanylate-specific phosphodiesterase activity (GO:0071111); response to oxygen levels (GO:0070482)

Components:
magnesium(2+) (CHEBI:18420)
heme (CHEBI:30413)
dosC (Diguanylate cyclase DosC, UniProt P0AA89)
dosP (Oxygen sensor protein DosP, UniProt P76129)

EC: 3.1.4.52, 2.7.7.65
Evidence: biological system reconstruction evidence based on inference from background scientific knowledge used in manual assertion (ECO:0005547)
References: PMID 19764732